Paper: PMC2267299
Pathway figure: Age-associated perturbations in glutathione synthesis in mouse liver
